MNXR184810: cysteinylglycine-S-conjugate dipeptidase

Reaction: glycine (MNXM29) + S-(4-hydroxy-2-methylpentan-2-yl)-L-cysteine (MNXM818949) = S-(4-hydroxy-2-methylpentan-2-yl)-L-cysteinylglycine (MNXM818953) + H2O (WATER)
Mass and charge balanced.
EC numbers: 3.4.13.23 (cysteinylglycine-S-conjugate dipeptidase)

The same reaction in each source database:
- MetaCyc RXN-19563: S-(4-hydroxy-2-methylpentan-2-yl)-L-cysteinylglycine + H2O => S-(4-hydroxy-2-methylpentan-2-yl)-L-cysteine + glycine
- ModelSEED rxn42822: H2O + 4-methyl-4-sulfanylpentan-2-ol-[CysGly] conjugate = Glycine + 4-methyl-4-sulfanylpentan-2-ol-[Cys] conjugate
